MNXR158123: Hexadecanoyl-acyl-carrier protein malonyl-CoA

Reaction: Hexadecanoyl-acp (MNXM1093143) + NADP(+) (MNXM5) = trans-Hexadec-2-enoyl-[acp] (MNXM728711) + NADPH (MNXM738702)
Not balanced or not checked.
Compounds:
- Hexadecanoyl-acp (MNXM1093143; biggM:hedACP)
- NADP(+) (MNXM5; chebi:58349), C21H25N7O17P3, charge -3, SMILES NC(=O)C1=CC=C[N+]([C@@H]2O[C@H](COP(=O)([O-])OP(=O)([O-])OC[C@H]3O[C@@H](N4C=NC5=C4N=CN=C5N)[C@H](OP(=O)([O-])[O-])[C@@H]3O)[C@@H](O)[C@H]2O)=C1
- trans-Hexadec-2-enoyl-[acp] (MNXM728711; chebi:10729), C16H29OS*, charge 0, SMILES [*]SC(=O)/C=C/CCCCCCCCCCCCC
- NADPH (MNXM738702; chebi:57783), C21H26N7O17P3, charge -4, SMILES NC(=O)C1=CN([C@@H]2O[C@H](COP(=O)([O-])OP(=O)([O-])OC[C@H]3O[C@@H](N4C=NC5=C4N=CN=C5N)[C@H](OP(=O)([O-])[O-])[C@@H]3O)[C@@H](O)[C@H]2O)C=CC1

The same reaction in each source database:
- BiGG HEDMC (Hexadecanoyl-acyl-carrier protein malonyl-CoA): Nicotinamide adenine dinucleotide phosphate + Hexadecanoyl-acp = H+ + Nicotinamide adenine dinucleotide phosphate - reduced + Trans-Hexadec-2-enoyl-[acyl-carrier protein]
